# Galactitol 1-phosphate
KEGG compound C06311
Also called: L-Galactitol 1-phosphate; D-Galactitol 6-phosphate

Properties:
* Formula: C6H15O9P
* Exact mass: 262.0454
* Mol weight: 262.15

Reactions:
* Galactitol + Protein N(pi)-phospho-L-histidine <=> Galactitol 1-phosphate + Protein histidine (R05570, EC 2.7.1.200)
* Galactitol 1-phosphate + NAD+ <=> D-Tagatose 6-phosphate + NADH + H+ (R05571, EC 1.1.1.251)

Pathways:
* Galactose metabolism (map00052)
* Metabolic pathways (map01100)
* Phosphotransferase system (PTS) (map02060)

Cross-references:
* PubChem: 8547
* ChEBI: 28663
* NIKKAJI: J439.912I
